Organism: Mus musculus
Source: CORUM 5.0

Subunits:
Elapor1
Igf1r
Insr

Complex: Inceptor-Igf1r-Insr complex